EC 3.4.24.48: ruberlysin

Other names: Crotalus ruber metalloendopeptidase II; hemorrhagic metalloproteinase HT-2; hemorrhagic toxin II
Class: Hydrolases (EC 3.-.-.-) > Acting on peptide bonds (peptidases) (EC 3.4.-.-) > Metalloendopeptidases (EC 3.4.24.-)
Reaction catalysed:
- Cleavage of 10-His-|-Leu-11, 14-Ala-|-Leu-15, 16-Tyr-|-Leu-17 and 23-Gly-|-Phe-24 bonds of the B chain of insulin, His-|-Pro, Pro-|-Phe, and Trp-|-Ser of angiotensin I, and Gly-|-Phe of Met enkephalin
Comments:
- Hemorrhagic endopeptidase from the venom of the red rattlesnake (Crotalus ruber ruber).
- Cleaves fibrinogen.
- Belongs to peptidase family M12B.
Cofactors recorded on its proteins: Zn(2+) (1)

Swiss-Prot proteins (1 in 1 organisms):
- Crotalus ruber ruber (Red diamond rattlesnake): P20897
